CDK11A
Organism: Homo sapiens
Modification: phosphorylation
Protein name: Cyclin-dependent kinase 11A

Substrates and sites (the sources may list a subunit or partner of the modifying enzyme):
1. AR: Ser310 [SIGNOR; PMID 17698582]
2. CDK11B: Thr370 [PhosphoSite]; Thr726 [SIGNOR; PMID 21078675]
3. EIF3F: Ser46 [KEA; PMID 12446680]
4. PAK1: Ser174 [SIGNOR; PMID 19520772]
5. SPDEF: Ser238 [PhosphoSite, SIGNOR; PMID 26885618]; Ser242 [PhosphoSite, SIGNOR; PMID 26885618]; Ser243 [PhosphoSite, SIGNOR; PMID 26885618]